Leukotriene A4 biosynthesis in Mus musculus (Mouse)

Class: Lipid metabolism

Member: Polyunsaturated fatty acid 5-lipoxygenase, gene Alox5, UniProt P48999, EC 1.13.11.-, 1.13.11.34
  (5Z,8Z,11Z,14Z)-eicosatetraenoate + O2 => (5S)-hydroperoxy-(6E,8Z,11Z,14Z)-eicosatetraenoate [RHEA:17485] PMID:23246375, PMID:31642348
  (5Z,8Z,11Z,14Z)-eicosatetraenoate + O2 => leukotriene A4 + H2O [RHEA:32307] PMID:31642348
  (5Z,8Z,11Z,14Z)-eicosatetraenoate + O2 => (8S)-hydroperoxy-(5Z,9E,11Z,14Z)-eicosatetraenoate [RHEA:38675] PMID:23246375
  (5Z,8Z,11Z,14Z)-eicosatetraenoate + O2 => (12S)-hydroperoxy-(5Z,8Z,10E,14Z)-eicosatetraenoate [RHEA:10428] PMID:23246375
  18-HEPE + O2 => (5S)-hydroperoxy-18-hydroxy-(7E,9E,11Z,14Z,16E)-eicosapentaenoate [RHEA:48860]
  (18R)-hydroxy-(5Z,8Z,11Z,14Z,16E)-eicosapentaenoate + O2 => (5S)-hydroperoxy-(18R)-hydroxy-(6E,8Z,11Z,14Z,16E)-eicosapentaenoate [RHEA:51968]
  (18S)-hydroxy-(5Z,8Z,11Z,14Z,16E)-eicosapentaenoate + O2 => (5S)-hydroperoxy-(18S)-hydroxy-(6E,8Z,11Z,14Z,16E)-eicosapentaenoate [RHEA:50204]
  (5S)-hydroperoxy-(18S)-hydroxy-(6E,8Z,11Z,14Z,16E)-eicosapentaenoate => (5S,6S)-epoxy-(18S)-hydroxy-(7E,9E,11Z,14Z,16E)-eicosapentaenoate + H2O [RHEA:39107]
  (5S)-hydroperoxy-(18R)-hydroxy-(6E,8Z,11Z,14Z,16E)-eicosapentaenoate => (5S,6S)-epoxy-(18R)-hydroxy-(7E,9E,11Z,14Z,16E)-eicosapentaenoate + H2O [RHEA:50268]
  (5S)-hydroperoxy-18-hydroxy-(7E,9E,11Z,14Z,16E)-eicosapentaenoate => (5S,6S)-epoxy-18-hydroxy-(7E,9E,11Z,14Z,16E)-eicosapentaenoate + H2O [RHEA:50844]
  (15S)-hydroxy-(5Z,8Z,11Z,13E)-eicosatetraenoate + O2 => (5S)-hydroperoxy-(15S)-hydroxy-(6E,8Z,11Z,13E)-eicosatetraenoate [RHEA:48624]
  (5S)-hydroperoxy-(6E,8Z,11Z,14Z)-eicosatetraenoate => leukotriene A4 + H2O [RHEA:17961]
  (5Z,8Z)-eicosadienoate + O2 = (5S)-hydroperoxy-(6E,8Z)-eicosadienoate [RHEA:62644]
  (12S)-hydroxy-(5Z,8Z,10E,14Z)-eicosatetraenoate + O2 = (5S)-hydroperoxy-(12S)-hydroxy-(6E,8Z,10E,14Z)-eicosatetraenoate [RHEA:62648]
  (5Z,8Z,11Z,14Z,17Z)-eicosapentaenoate + O2 => (5S)-hydroperoxy-(6E,8Z,11Z,14Z,17Z)-eicosapentaenoate [RHEA:62600]
  (4Z,7Z,10Z,13Z,16Z,19Z)-docosahexaenoate + O2 => (14S)-hydroperoxy-(4Z,7Z,10Z,12E,16Z,19Z)-docosahexaenoate [RHEA:41332]
  (4Z,7Z,10Z,13Z,16Z,19Z)-docosahexaenoate + O2 => (7S)-hydroperoxy-(4Z,8E,10Z,13Z,16Z,19Z)-docosahexaenoate [RHEA:64668]
  (4Z,7Z,10Z,13Z,16Z,19Z)-docosahexaenoate + O2 => (17S)-hydroperoxy-(4Z,7Z,10Z,13Z,15E,19Z)-docosahexaenoate [RHEA:50840]
  (5S)-hydroperoxy-(6E,8Z,11Z,14Z,17Z)-eicosapentaenoate => leukotriene A5 + H2O [RHEA:85591]
  Cofactors: Fe cation
  Location: Cytoplasm. Nucleus matrix. Nucleus membrane; Peripheral membrane protein. Cytoplasm, perinuclear region. Cytoplasm, cytosol. Nucleus envelope. Nucleus intermembrane space
  Evidence for the pathway: experimental (PMID:31642348)
